Cargo trafficking to the periciliary membrane

Organism: Homo sapiens
Source: Reactome R-HSA-5620920; GO: cilium assembly (GO:0060271)

Proteomic studies suggest that the cilium is home to approximately a thousand proteins, and has a unique protein and lipid make up relative to the bulk cytoplasm and plasma membrane (Pazour et al, 2005; Ishikawa et al, 2012; Ostrowoski et al, 2002; reviewed in Emmer et al, 2010; Rohatgi and Snell, 2010). In addition, the cilium is a dynamic structure, and the axoneme is continually being remodeled by addition and removal of tubulin at the distal tip (Marshall and Rosenbaum, 2001; Stephens, 1997; Song et al, 2001). As a result, the function and structure of this organelle relies on the directed trafficking of protein and vesicles to the cilium. Small GTPases of the RAS, RAB, ARF and ARL families are involved in cytoskeletal organization and membrane traffic and are required to regulate the traffic from the Golgi and the trans-Golgi network to the cilium (reviewed in Deretic, 2013; Li et al, 2012). ARF4 is a Golgi-resident GTPase that acts in conjunction with a ciliary-targeting complex consisting of the ARF-GAP ASAP1, RAB11A, the RAB11 effector FIP3 and the RAB8A guanine nucleotide exchange factor RAB3IP/RABIN8 to target cargo bearing a putative C-terminal VxPx targeting motif to the cilium. A well-studied example of this system involves the trafficking of rhodopsin to the retinal rod photoreceptors, a specialized form of the cilium (reviewed in Deretic, 2013). ARL3, ARL13B and ARL6 are all small ARF-like GTPases with assorted roles in ciliary trafficking and maintenance. Studies in C. elegans suggest that ARL3 and ARL13B have opposing roles in maintaining the stability of the anterograde IFT trains in the cilium (Li et al, 2010). In addition, both ARL3 and ARL13B have roles in facilitating the traffic of subsets of ciliary cargo to the cilium. Myristoylated cargo such as peripheral membrane protein Nephrocystin-3 (NPHP3) is targeted to the cilium in a UNC119- and ARL3-dependent manner, while ARL13B is required for the PDE6-dependent ciliary localization of INPP5E (Wright et al, 2011; Humbert et al, 2012; reviewed in Li et al, 2012). ARL6 was also identified as BBS3, a gene that when mutated gives rise to the ciliopathy Bardet-Biedl syndrome (BBS). ARL6 acts upstream of a complex of 8 other BBS-associated proteins known as the BBSome. ARL6 and the BBSome are required for the ciliary targeting of proteins including the melanin concentrating hormone receptor (MCHR) and the somatostatin receptor (SSTR3), among others (Nachury et al, 2007; Loktev et al, 2008; Jin et al, 2010; Zhang et al, 2011). Both the BBSome and ARL6 may continue to be associated with cargo inside the cilium, as they are observed to undergo typical IFT movements along the axoneme (Fan et al, 2004; Lechtreck et al, 2009; reviewed in Li et al, 2012).
References, PMID: 22085962, 11384985, 20399632, 20603001, 9362062, 15998802, 20038682, 20145001, 22389062, 23150559, 22139371, 20530210, 15314642, 12169685, 19081074, 17574030, 23567335, 11684707, 22326026

Parent pathway: Assembly of the 9+0 primary cilium
Sub-pathways:
- VxPx cargo-targeting to cilium
- Trafficking of myristoylated proteins to the cilium
- ARL13B-mediated ciliary trafficking of INPP5E
- BBSome-mediated cargo-targeting to cilium

Steps (the source gives no order; links and order are inferred where one step's product is used by another):

Reaction 1: ATAT acetylates microtubules
Ac-CoA + microtubule (no TUBA4B) -> acetylated microtubule + CoA-SH
Compartment: cytosol
Enzyme or catalyst: ATAT (ATAT1), L-lysine N6-acetyltransferase activity, acting on acetyl phosphate as donor (EC 2.3.1.32)
Cilia are enriched in acetylated tubulin, a marker that is associated with stability, and the kinesin motor preferentially travels on acetylated microtubules (Johnson et al, 1998; Reed et al, 2006; Cai et al, 2009). Alpha tubulin acetyltransferase (ATAT), also known as MEC17, has been shown to catalyze the acetylation of alpha tubulin at K40 (Akella et al, 2010; Shida et al, 2010; Montagnac et al, 2013; Taschner et al, 2012). ATAT preferentially acetylates polymerized alpha tubulin and may access the luminal K40 residue through 'breathing' of the microtubules protofilaments (Shida et al, 2010). ATAT was identified as an interacting protein with components of the BBSome, and siRNA knockdown of ATAT delays assembly of the primary cilium (Jin et al, 2010; Shida et al, 2010). BBIP1 is another component of the BBSome that has been shown to affect tubulin acetylation and stability, potentially through its interaction with HDAC6. BBIP1 exerts its effect on microtubule acetylation independently of its role as a component of the BBSome; it may exert its indirect effect by promoting ATAT-mediated acceleration, by counteracting HDAC6-mediated deacetylation, or by another mechanism (Loktev et al, 2008)
Where:
  Ac-CoA = acetyl-CoA(4-)
  microtubule (no TUBA4B) = complex of 13 Microtubule protofilament (no TUBA4B)
  acetylated microtubule = complex of 13 acetylated microtubule protofilament
  CoA-SH = coenzyme A(4-)
References, PMID: 20829795, 21068373, 20603001, 23071318, 9427680, 19081074, 24906155, 24097348, 19823565, 17084703
Leads to: step 2

Reaction 2: HDAC6 deacetylates microtubules
acetylated microtubule + CoA-SH -> Ac-CoA + microtubule (no TUBA4B)
Compartment: cytosol
Enzyme or catalyst: HDAC6, tubulin deacetylase activity
HDAC6 is a microtubule-associated deacetylase that targets the K40 acetyl groups of alpha-tubulin (Hubbert et al, 2002; Loktev et al, 2008; Zhang et al, 2008). HDAC6 also interacts with BBIP1, a component of the BBSome that is required for BBSome assembly, and additionally (and independently of its role in the BBSome) plays a role in microtubule polymerization and acetylation (Loktev et al, 2008). Depletion of BBIP1 causes a marked reduction in cytoplasmic microtubule acetylation, and this defect is partially overcome by inhibition of HDAC6. These data suggest that BBIP1 may exert its effect on microtubule acetylation by negatively regulating HDAC6, although other mechanisms are also possible (Loktev et al, 2008).
References, PMID: 12024216, 18180281, 19081074
Leads to: step 1

Members (sub-pathways included) (53): ARF4, ARL13B, ARL3, ARL6, ASAP1, ATAT1, BBIP1, BBS1, BBS10, BBS12, BBS2, BBS4, BBS5, BBS7, BBS9, CCT2, CCT3, CCT4, CCT5, CCT8, CNGA2, CNGA4, CNGB1, CYS1, EXOC1, EXOC2, EXOC3, EXOC4, EXOC5, EXOC6, EXOC7, EXOC8, GBF1, HDAC6, INPP5E, LZTFL1, MCHR1, MKKS, NPHP3, PDE6D, PKD1, PKD2, RAB11A, RAB11FIP3, RAB3IP, RAB8A, RHO, RP2, SMO, SSTR3, TCP1, TTC8, UNC119B